Curated chemical-gene interactions, Comparative Toxicogenomics Database
Organism: Homo sapiens

The compound results in decreased activity of protein:
- CYP19A1 (PMID 17959350)
- SLC6A1 (PMID 15788781)

Effects on cell and tissue processes:
- the compound results in decreased gamma-aminobutyric acid reuptake (PMID 29863387)
- the compound results in decreased sleep (PMID 29863387)

Compound: Tiagabine (MeSH D000078308)
